MRPL41 (Homo sapiens): relations recorded in Comparative Toxicogenomics Database
Pathway Commons computed the links between genes from records about chemicals. Many just mean that two genes share a chemical or a treatment in the cited papers.

MRPL41 changes the state of TP53.
MRPL41 has its state changed by AQP7 [PMID 11972053, 32406909]; AQP9 [PMID 11972053, 19341753, 32406909]; AS3MT [PMID 28537708, 32406909]; CTSL [PMID 23968587, 32406909]; GSTO1 [PMID 16930657, 32406909]; PNP [PMID 12928150, 19248796, 32406909]; SLCO1B1 [PMID 16479312, 32406909].
MRPL41 is affected by (+)-catechin [PMID 21882252]; 4,4'-sulfonyldiphenol [PMID 34186270]; 4-(N-nitrosomethylamino)-1-(3-pyridyl)butan-1-one [PMID 21882252]; CGP 52608 [PMID 28238834]; actinomycin D [PMID 16024796]; aristolochic acid A [PMID 33212167]; arsenite(3-) [PMID 32406909]; atrazine [PMID 22378314]; benzo[a]pyrene [PMID 21882252]; bisphenol A [PMID 31601247, 33376534]; bisphenol F [PMID 34186270]; copper(II) sulfate [PMID 19549813]; cyclosporin A [PMID 20106945]; ethanol [PMID 29432896]; lipopolysaccharide [PMID 31059760]; paracetamol [PMID 21420995, 25704631, 31059760]; pinosylvin [PMID 23333577]; ribonucleotide; sodium arsenite [PMID 34032870]; temozolomide [PMID 31758290]; valproic acid [PMID 23179753, 25979313, 27188386, 29154799, 37505509].
MRPL41 is in a complex with G3BP1; RORA.